phospholipase D1/2
KEGG ortholog K01115
Symbol: PLD1_2
EC: 3.1.4.4

Reactions catalysed:
  Phosphatidylcholine + H2O <=> Phosphatidate + Choline (R01310)
  Phosphatidylethanolamine + H2O <=> Ethanolamine + Phosphatidate (R02051)
  O-1-Alk-1-enyl-2-acyl-sn-glycero-3-phosphoethanolamine + H2O <=> 2-Acyl-1-(1-alkenyl)-sn-glycero-3-phosphate + Ethanolamine (R07385)

Pathways:
  Glycerophospholipid metabolism (map00564)
  Ether lipid metabolism (map00565)
  Metabolic pathways (map01100)
  Biosynthesis of secondary metabolites (map01110)
  Ras signaling pathway (map04014)
  cAMP signaling pathway (map04024)
  Sphingolipid signaling pathway (map04071)
  Phospholipase D signaling pathway (map04072)
  Endocytosis (map04144)
  Fc gamma R-mediated phagocytosis (map04666)
  Glutamatergic synapse (map04724)
  GnRH signaling pathway (map04912)
  Parathyroid hormone synthesis, secretion and action (map04928)
  Pathways in cancer (map05200)
  Chemical carcinogenesis - reactive oxygen species (map05208)
  Pancreatic cancer (map05212)
  Choline metabolism in cancer (map05231)

Diseases:
  Cardiac valvular dysplasia (H02375)

Functional classification:
  KEGG Orthology (KO) > Brite Hierarchies > Protein families: genetic information processing > Membrane trafficking
  Enzymes > 3. Hydrolases > 3.1  Acting on ester bonds > 3.1.4  Phosphoric-diester hydrolases > 3.1.4.4  phospholipase D
  Membrane trafficking > Exocytosis > Calcium ion-dependent exocytosis > Phospholipases
  Membrane trafficking > Endosome - Golgi transport > Others > Others

Genes in model organisms:
  Homo sapiens (human): PLD1, PLD2
  Mus musculus (house mouse): Pld1, Pld2
  Drosophila melanogaster (fruit fly): Pld
  Caenorhabditis elegans (nematode): pld-1
  Saccharomyces cerevisiae (budding yeast): SPO14
  Arabidopsis thaliana (thale cress): PLDALPHA2, PLDEPSILON, PLDBETA1, PLDP2, PLDALPHA1, PLDP1, PLDBETA2, PLDGAMMA2, PLDGAMMA3, PLDGAMMA1, PLDDELTA, PLDALPHA3
  Rattus norvegicus (rat): Pld1, Pld2
  Danio rerio (zebrafish): pld1a, pld2, pld1b, si:ch211-168k14.2
  Schizosaccharomyces pombe (fission yeast): pld1
  Oryza sativa japonica (Japanese rice): 107277488, OsJ_00559, 4331421, 4333024, 4334732, 4337942, 4341467, 4341468, OsJ_21907, 4342872, 4345514, 4347089, 4347745, 4349161, 9266665, 9272440, alpha, beta, delta, gamma, zeta

Cross-references:
  GO: 0004630

References:
  Hammond SM et al. Human ADP-ribosylation factor-activated phosphatidylcholine-specific phospholipase D defines a new and highly conserved gene family. J Biol Chem 270:29640-3 (1995) PMID:8530346
  Speranza F et al. The molecular basis of leukocyte adhesion involving phosphatidic acid and phospholipase D. J Biol Chem 289:28885-97 (2014) doi:10.1074/jbc.M114.597146
